MNXR191498: daidzein reductase

Reaction: (S)-Dihydrodaidzein + NADP(+) = daidzein + 2 H(+) + NADPH
Mass and charge balanced.
Compounds:
- (S)-Dihydrodaidzein (MNXM11374; keggC:C22557), C15H12O4, charge 0, SMILES O=C1C2=C(C=C(O)C=C2)OC[C@@H]1C1=CC=C(O)C=C1
- NADP(+) (MNXM5; chebi:58349), C21H25N7O17P3, charge -3, SMILES NC(=O)C1=CC=C[N+]([C@@H]2O[C@H](COP(=O)([O-])OP(=O)([O-])OC[C@H]3O[C@@H](N4C=NC5=C4N=CN=C5N)[C@H](OP(=O)([O-])[O-])[C@@H]3O)[C@@H](O)[C@H]2O)=C1
- daidzein (MNXM1227; chebi:77764), C15H9O4, charge -1, SMILES O=C1C(C2=CC=C(O)C=C2)=COC2=C1C=CC([O-])=C2
- H(+) (MNXM1; mnx:PROTON), H, charge 1, SMILES [H+]
- NADPH (MNXM738702; chebi:57783), C21H26N7O17P3, charge -4, SMILES NC(=O)C1=CN([C@@H]2O[C@H](COP(=O)([O-])OP(=O)([O-])OC[C@H]3O[C@@H](N4C=NC5=C4N=CN=C5N)[C@H](OP(=O)([O-])[O-])[C@@H]3O)[C@@H](O)[C@H]2O)C=CC1
EC numbers: 1.3.1.-

The same reaction in each source database:
- ModelSEED rxn22013 (daidzein reductase; RXN-11640.c): NADPH + 2 H+ + Daidzein = NADP + (S)-4',7-dihydroxyisoflavanone
